PLEKHA5 (Homo sapiens): relations recorded in Comparative Toxicogenomics Database
Pathway Commons computed the links between genes from records about chemicals. Many just mean that two genes share a chemical or a treatment in the cited papers.

PLEKHA5 has its expression controlled by INS [PMID 28628672].
PLEKHA5 has its state changed by AQP7 [PMID 11972053, 32406909]; AQP9 [PMID 11972053, 19341753, 32406909]; AS3MT [PMID 28537708, 32406909]; CTSL [PMID 23968587, 32406909]; GSTO1 [PMID 16930657, 32406909]; PNP [PMID 12928150, 19248796, 32406909]; SLCO1B1 [PMID 16479312, 32406909].
PLEKHA5 is affected by (-)-epigallocatechin 3-gallate [PMID 22079256]; 3-isobutyl-1-methyl-7H-xanthine [PMID 28628672]; Aflatoxin B2 alpha [PMID 30157460]; Arsenic [PMID 25304211]; Enterolactone [PMID 19167446]; FR900359 [PMID 37730182]; Resveratrol [PMID 19167446]; Selenium [PMID 19244175]; aflatoxin B1 [PMID 27153756]; all-trans-retinoic acid [PMID 21934132]; aristolochic acid A [PMID 33212167]; arsenite(3-) [PMID 32406909]; benzo[a]pyrene [PMID 20106945, 21632981, 27901495]; benzo[a]pyrene diol epoxide I [PMID 19150397, 20018196]; benzo[e]pyrene [PMID 30157460]; bisphenol A [PMID 25181051, 30816183, 31601247, 33670352]; bisphenol F [PMID 28628672]; caffeine [PMID 35688186]; cobalt dichloride [PMID 19320972]; coumarin [PMID 35688186]; coumestrol [PMID 19167446]; dexamethasone [PMID 28628672]; dicrotophos [PMID 28302478]; doxorubicin [PMID 29803840]; formaldehyde [PMID 23649840].
PLEKHA5 is affected by hydrogen peroxide [PMID 20044591]; indometacin [PMID 28628672]; irinotecan [PMID 18927307]; ivermectin [PMID 32959892]; melphalan [PMID 22363485]; mercury dichloride [PMID 27188386]; methapyrilene [PMID 30157460]; methotrexate [PMID 24449571]; methylparaben [PMID 31745603]; paracetamol [PMID 21420995, 22230336, 33387578]; potassium chromate [PMID 22079256]; quercetin [PMID 21632981]; temozolomide [PMID 31758290]; thimerosal [PMID 27188386]; valproic acid [PMID 19101580, 23179753, 25979313, 27188386, 29154799]; vorinostat [PMID 27188386].
PLEKHA5 is in a complex with G3BP1.